EC 2.4.1.9: inulosucrase (BRENDA) (part 1 of 3)
Reaction: sucrose + [(beta-D-Fruf-(2->1))n]-alpha-D-Glup = alpha-D-glucose + [(beta-D-Fruf-(2->1))n+1]-alpha-D-Glup
Class: Transferases > Glycosyltransferases > Hexosyltransferases
Synonyms: Ffase, fructansucrase, fructosyltransferase, fructosyltransferase, sucrose 1-, FTase, FTF, GH68 fructansucrase, HugO, INU, InuJ, IS, ISase, IslA, More, sucrose 1-fructosyltransferase, sucrose: 2,1-beta-D-fructan 1-beta-D-fructosyltransferase, sucrose:2,1-beta-D-fructan1-beta-D-fructosyltransferase
KEGG pathways: Biosynthesis of secondary metabolites; Galactose metabolism; Starch and sucrose metabolism
MetaCyc pathways: sucrose degradation III (sucrose invertase); sucrose degradation V (sucrose alpha-glucosidase)

Protein in Limosilactobacillus reuteri: studied in [Van Hijum 2002, Ortiz-Soto 2004, Ozimek 2004, Ozimek 2006a, Walter 2008, Charoenwongpaiboon 2019a, Charoenwongpaiboon 2019b]; inu (Q8GP32) [van Hijum 2003, Ozimek 2006b, Anwar 2012, Ko 2019, Charoenwongpaiboon 2018]; inu (Q8GP32) (gene ftf) [Ozimek 2005]; presence of sucrose is without effect on expression of inulosucrase gene [Schwab 2007]; inu (Q0VJC5) [Ni 2019, Xu 2019]
Reaction and mechanism in Limosilactobacillus reuteri: sucrose + [(beta-D-Fruf-(2->1))n]-alpha-D-Glup = alpha-D-glucose + [(beta-D-Fruf-(2->1))n+1]-alpha-D-Glup (catalytic triad formed by essential residues D272, D424, and E523) [Ozimek 2004]
Natural substrates and products in Limosilactobacillus reuteri: sucrose + [(beta-D-Fruf-(2-1))n]-alpha-D-Glup -> alpha-D-glucose + [(beta-D-Fruf-(2-1))n+1]-alpha-D-Glup [Van Hijum 2002]; sucrose + (2,1-beta-D-fructosyl)n -> alpha-D-glucose + (2,1-beta-D-fructosyl)n+1 [Ortiz-Soto 2004, Ozimek 2004, Ozimek 2005]; sucrose + (2,1-beta-D-fructosyl)n -> D-glucose + (2,1-beta-D-fructosyl)n+1 [van Hijum 2003]; wild-type inulosucrase synthesizes mostly fructooligosaccharides up to a degree of polymerization of 15 and relatively low amounts of inulin polymer [Anwar 2012]; sucrose + [(2->1)-beta-D-fructosyl]n -> glucose + [(2->1)-beta-D-fructosyl]n+1 [Anwar 2012]; sucrose + [(2->1)-beta-D-fructosyl]n -> alpha-D-glucose + [(2->1)-beta-D-fructosyl]n+1 [Ni 2019, Xu 2019, Charoenwongpaiboon 2018]
Substrates and products in Limosilactobacillus reuteri: sucrose + [(beta-D-Fruf-(2-1))n]-alpha-D-Glup -> alpha-D-glucose + [(beta-D-Fruf-(2-1))n+1]-alpha-D-Glup (the recombinant truncated enzyme produces both the fructooligosaccharides 1-kestose and nystose and high-molecular-weight-fructan with beta-(2, 1) linkages. The wild-type enzyme only produces 1-kestose, 95%, and nystose, 5%) [Van Hijum 2002]; sucrose + (2,1-beta-D-fructosyl)n -> alpha-D-glucose + (2,1-beta-D-fructosyl)n+1 (transferase activity; product: i.e. inulin) [Ortiz-Soto 2004, van Hijum 2003, Ozimek 2004, Ozimek 2005]; sucrose + H2O -> alpha-D-glucose + beta-D-fructose (hydrolytic activity) [Ortiz-Soto 2004, van Hijum 2003, Ozimek 2004, Ozimek 2005]; 3 sucrose + sucrose -> 3 alpha-D-glucose + (2,1-beta-D-fructosyl)n+1 (enzyme produces a diverse range of fructooligosaccharide molecules and a minor amount of inulin polymer [with beta(21) linkages]) [Ozimek 2006a]; the enzyme is able to catalyse a disproportionation type of reaction with 1-kestose, 1,1-nystose and 1,1,1-kestopentaose [Ozimek 2006b]; sucrose + H2O -> D-fructose + D-glucose (at sucrose concentrations lower than 200 mM (at 37°C), hydrolysis is the main enzyme activity. At higher sucrose concentrations, transglycosylation increases gradually, reaching 90% or more of total enzyme activity at 1.7 M sucrose) [Ozimek 2006b]; sucrose + kestose -> ? [Ozimek 2006b]; sucrose + raffinose -> ? (synthesizes fructosylraffinose (most likely GalGF2) and a range of larger oligomers (up to GalGF6), and some polymeric material) [Ozimek 2006b]; sucrose + sucrose -> kestose + nystose + fructooligosaccharides (at sucrose concentrations lower than 200 mM (at 37°C), hydrolysis is the main enzyme activity. At higher sucrose concentrations, transglycosylation increases gradually, reaching 90% or more of total enzyme activity at 1.7 M sucrose. From the very early stage of the reaction, after 5 min incubation, traces of nystose are visible. The nystose concentration remains constant once it reached a similar level to kestose (after 1 h), and synthesis of FOS of a larger size starts. The enzyme synthesizes mainly a broad range of fructooligosaccharides of the inulin type in a non-processive reaction) [Ozimek 2006b]; sucrose + [(2->1)-beta-D-fructosyl]n -> glucose + [(2->1)-beta-D-fructosyl]n+1 (via first transfructosylation product 1-kestose) [Anwar 2012]; sucrose + sucrose -> alpha-D-glucose + inulin-type fructan [Ni 2019]; the enzyme also hydrolyzes sucrose to D-fructose and D-glucose [Charoenwongpaiboon 2019a]
Substrates and products in Limosilactobacillus reuteri: sucrose + sucrose -> 1-kestose + nystose + fructooligosaccharides [Charoenwongpaiboon 2019a]; sucrose + sucrose -> alpha-D-glucose + inulin nanoparticles [Charoenwongpaiboon 2019b]; sucrose + sucrose -> alpha-D-glucose + inulin-type oligosaccharide + inulin [Xu 2019]; sucrose + sucrose -> alpha-D-glucose + medium chain fructooligosaccharides (DP 2-20) (with 300 g/l sucrose, 128.4 g/l of fructooligosaccharide is produced with 85.6% conversion yield. From 400 g/l sucrose, 152.6 g/l of fructooligosaccharides is produced with 76.3% conversion yield) [Ko 2019]; sucrose + sucrose -> alpha-D-glucose + inulin-type fructooligosaccharides [Charoenwongpaiboon 2018]
Metals and ions in Limosilactobacillus reuteri: Ca2+ (activates by 30% at 1 mM) [van Hijum 2003]; no effect by Mg2+, K+, and Na+ at 1 mM [van Hijum 2003]; Ca2+ (important structural role, Asp520 is important for Ca2+-binding, binding site structure, determination of Ca2+-binding affinity) [Ozimek 2005]; Ca2+ (activates) [Ni 2019, Xu 2019]; Ca2+ (1 mM used in assay conditions) [Charoenwongpaiboon 2019b]
Inhibitors (-) in Limosilactobacillus reuteri: Cu2+ (98% inhibition at 1 mM) [van Hijum 2003]; EDTA (complete inhibition at 1 mM) [van Hijum 2003]; Fe2+ (54% inhibition at 1 mM) [van Hijum 2003]; Fe3+ (72% inhibition at 1 mM) [van Hijum 2003]; Hg2+ (97% inhibition at 1 mM) [van Hijum 2003]; Zn2+ (91% inhibition at 1 mM) [van Hijum 2003]; EDTA (40% inhibition at 30-37°C, no inhibition at room temperature, inhibitory effect increases with temperature) [Ozimek 2005]
KM in Limosilactobacillus reuteri: kinetics at 20°C and 50°C assay temperature [van Hijum 2003]; 12 mM for sucrose (37°C, wild-type enzyme) [Ozimek 2006a]; 39 mM for sucrose (37°C, mutant enzyme W271N) [Ozimek 2006a]; 197 mM for sucrose (37°C, mutant enzyme R423K) [Ozimek 2006a]
kcat in Limosilactobacillus reuteri: 10 s-1 for sucrose (hydrolytic activity, measurement of beta-D-fructose, pH 6.5, 30°C) [Ortiz-Soto 2004]; 43.6 s-1 for sucrose (overall activity, measurement of alpha-D-glucose, pH 6.5, 30°C) [Ortiz-Soto 2004]; 55.2 s-1 for sucrose (transferase activity, measurement of alpha-D-glucose minus beta-D-fructose, pH 6.5, 30°C) [Ortiz-Soto 2004]; 10 s-1 for sucrose (recombinant enzyme, hydrolytic reaction, pH 5.4, 20°C) [van Hijum 2003]; 43.6 s-1 for sucrose (recombinant enzyme, transferase reaction, pH 5.4, 20°C) [van Hijum 2003]; 88.9 s-1 for sucrose (recombinant enzyme, hydrolytic reaction, pH 5.4, 50°C) [van Hijum 2003]; 504 s-1 for sucrose (recombinant enzyme, transferase reaction, pH 5.4, 50°C) [van Hijum 2003]
Specific activity in Limosilactobacillus reuteri: 103.7 µmol/min/mg [Van Hijum 2002]; 0.00032 µmol/min/mg (purified recombinant mutant D272N, inulin synthesizing activity) [Ozimek 2004]; 0.00066 µmol/min/mg (purified recombinant mutant D424N, inulin synthesizing activity) [Ozimek 2004]; 0.0028 µmol/min/mg (purified recombinant mutant E523Q, inulin synthesizing activity) [Ozimek 2004]; 47 µmol/min/mg (purified recombinant wild-type enzyme, inulin synthesizing activity) [Ozimek 2004]; 0.3 µmol/min/mg (below, purified recombinant mutant D520A, 50°C, without Ca2+) [Ozimek 2005]; 1 µmol/min/mg (purified recombinant mutant D520N, 50°C, 1 mM Ca2+) [Ozimek 2005]; 3.6 µmol/min/mg (purified recombinant mutant D520A, 50°C, 1 mM Ca2+) [Ozimek 2005]; 180 µmol/min/mg (purified recombinant wild-type enzyme, 50°C, 1 mM Ca2+) [Ozimek 2005]
Variants in Limosilactobacillus reuteri: D272N (site-directed mutagenesis, highly reduced activity compared to the wild-type enzyme) [Ozimek 2004]; D424N (site-directed mutagenesis, highly reduced activity compared to the wild-type enzyme) [Ozimek 2004]; E523Q (site-directed mutagenesis, highly reduced activity compared to the wild-type enzyme) [Ozimek 2004]; D520A (site-directed mutagenesis, reduced activity in absence of Ca2+ at 30°C, reduction in affinity for Ca2+ at higher temperatures, overview) [Ozimek 2005]; D520N (site-directed mutagenesis, mutant enzyme is nearly inactive in presence of 1 mM Ca2+ and completely inactive in absence of Ca2+) [Ozimek 2005]; R423H (inactive mutant enzyme) [Ozimek 2006a]; R423K (altered fructooligosaccharide product pattern from sucrose, synthesizing a much lower amount of oligosaccharide and significantly more polymer than wild-type enzyme. KM-value for sucrose is 3.3fold higher than wild-type value. Vmax is 28.8fold lower than wild-type value) [Ozimek 2006a]; W271N (altered fructooligosaccharide product pattern from sucrose, synthesizing a much lower amount of oligosaccharide and significantly more polymer than wild-type enzyme. KM-value for sucrose is 15.6fold higher than wild-type value. Vmax is 16.9fold lower than wild-type value) [Ozimek 2006a]; W340N (inactive mutant enzyme) [Ozimek 2006a]; in an enzyme disruption mutant,inactivation of inulosucrase slows the formation of cell aggregates. Both glucosyltransferase and inulosucrase contribute to biofilm formation. Ecological performance of the inulosucrase mutant, but not of the glucosyltransferase or fructosyltransferase mutant, is reduced in the gastrointestinal tract of ex-Lactobacillus-free mice when in competition with the parental strain [Walter 2008]; inactivation of inulosucrase gene is without effect on growth of cells and mutants reach similar cell counts when maltose is offered as substrate. Mutants show impaired growth in media containing sucrose as sole carbon source, form less lactate and ethanol and tolerate lower lactate levels comapred to wild-type. The inulosucrase inactivation mutant constitutively overexpresses glucosyltransferase [Schwab 2007]; A417N (site-directed mutagenesis, unaltered activity compared to the wild-type enzyme) [Anwar 2012]; A425P (site-directed mutagenesis, slightly reduced activity compared to the wild-type enzyme) [Anwar 2012]; A425P/A538S/N543S/D548R/W551T (site-directed mutagenesis, the mutant shows 65% reduced activity compared to the wild-type enzyme) [Anwar 2012]
Variants in Limosilactobacillus reuteri: A489G (site-directed mutagenesis, slightly reduced activity compared to the wild-type enzyme) [Anwar 2012]; A538S (site-directed mutagenesis, the mutation, located behind the general acid/base, increases the enzyme activity two to threefold) [Anwar 2012]; D548R (site-directed mutagenesis, increased activity compared to the wild-type enzyme) [Anwar 2012]; G416E (site-directed mutagenesis, the mutation at the rim of the active site pocket in loop 415-423, increases the hydrolytic activity twofold, without significantly changing the transglycosylation activity) [Anwar 2012]; K415R (site-directed mutagenesis, unaltered activity compared to the wild-type enzyme) [Anwar 2012]; construction of 15 single and four multiple inulosucrase mutants that of residues conserved in inulosucrase enzymes, most of the inulosucrase mutants behave similarly to the wild-type enzyme. But some inulosucrase variants show higher transglycosylation specificity, higher catalytic rates, and different fructooligosaccharide size distributions, without changing the beta(2-1) linkage type in the product [Anwar 2012]; N365K (site-directed mutagenesis, slightly increased activity compared to the wild-type enzyme) [Anwar 2012]; N543S (site-directed mutagenesis, slightly increased activity compared to the wild-type enzyme) [Anwar 2012]; N543S (site-directed mutagenesis, the mutation, located adjacent to the +1/+2 subsite residue R544, results in synthesis of a reduced variety of fructooligosaccharides compared to the wild-type enzyme) [Anwar 2012]; P516L (site-directed mutagenesis, unaltered activity compared to the wild-type enzyme) [Anwar 2012]; S442N (site-directed mutagenesis, slightly reduced activity compared to the wild-type enzyme) [Anwar 2012]; T366L (site-directed mutagenesis, slightly reduced activity compared to the wild-type enzyme) [Anwar 2012]; T366L/A425P/N365K (site-directed mutagenesis, the mutant shows 47% reduced activity compared to the wild-type enzyme) [Anwar 2012]; T413K (site-directed mutagenesis, slightly increased activity compared to the wild-type enzyme) [Anwar 2012]; T413K/K415R/G416E/A425P/S442N/W486L/P516L (site-directed mutagenesis, the mutant synthesizes 1-kestose only, but at low efficiency, it shows 94% reduced activity compared to the wild-type enzyme) [Anwar 2012]; W486L (site-directed mutagenesis, the mutant shows increased activity compared to the wild-type enzyme) [Anwar 2012]; W551T (site-directed mutagenesis, slightly increased activity compared to the wild-type enzyme) [Anwar 2012]
Variants in Limosilactobacillus reuteri: D479A (the mutant shows 80% of wild type transglycosylation activity. For hydrolytic activity, the catalytic turnover rate (kcat) of the mutant is slightly lower than that of the wild type enzyme) [Charoenwongpaiboon 2019a]; D689A (for hydrolytic activity, the catalytic turnover rate (kcat) of the mutant is slightly lower than that of the wild type enzyme) [Charoenwongpaiboon 2019a]; N414A (the mutation does not affect fructooligosaccharide production but causes the production of shorter oligosaccharides compared to the wild type) [Charoenwongpaiboon 2019a]; N543A (the mutant shows 67% of wild type transglycosylation activity. For hydrolytic activity, the catalytic turnover rate (kcat) of the mutant is slightly lower than that of the wild type enzyme) [Charoenwongpaiboon 2019a]; N555A (the mutant shows 75% of wild type transglycosylation activity. For hydrolytic activity, the catalytic turnover rate (kcat) of the mutant is slightly lower than that of the wild type enzyme) [Charoenwongpaiboon 2019a]; N561A (the mutant enzyme incompletely hydrolyzes sucrose at 50°C though equivalent initial enzymatic activity is used) [Charoenwongpaiboon 2019a]; R483A (the mutant shows 73% of wild type transglycosylation activity. For hydrolytic activity, the catalytic turnover rate (kcat) of the mutant is slightly lower than that of the wild type enzyme) [Charoenwongpaiboon 2019a]; W551A (the mutant shows 58% of wild type transglycosylation activity. For hydrolytic activity, the catalytic turnover rate (kcat) of the mutant is slightly lower than that of the wild type enzyme. The mutant enzyme incompletely hydrolyzes sucrose at 50°C though equivalent initial enzymatic activity is used) [Charoenwongpaiboon 2019a]; D520A (the mutation causes a strong reduction of activity compared to the wild type enzyme) [Xu 2019]; D520N (the mutation causes a strong reduction of activity compared to the wild type enzyme) [Xu 2019]; R423H (the mutant shows 0.3% of wild type activity) [Xu 2019]; R423K (the mutant shows 1.4% of wild type activity) [Xu 2019]; W271N (the mutant shows 5.3% of wild type activity. The mutant synthesizes very similar amounts of fructooligosaccarides up to DP 6, but clearly less of DP 7-9) [Xu 2019]; W340N (the mutant shows 0.5% of wild type activity and only synthesizes small amounts of kestose and nystose) [Xu 2019]
Subunits in Limosilactobacillus reuteri: three-dimensional structures of wild-type and mutant enzymes, comparison to the structure of levansucrase, EC 2.4.1.10, overview [Anwar 2012]; x * 87000, calculated from amino acid sequence [Ni 2019]; x * 60000, N- and C-terminally truncated enzyme, SDS-PAGE [Ko 2019]; x * 83000, mature enzyme, SDS-PAGE [Ko 2019]; monomer (1 * 87000, SDS-PAGE) [Charoenwongpaiboon 2018]
pH optimum in Limosilactobacillus reuteri: 6.5 (assay at) [Ortiz-Soto 2004]; 5-5.5 [van Hijum 2003, Ni 2019, Charoenwongpaiboon 2019b, Xu 2019]; 5.4 (assay at) [Ozimek 2004, Ozimek 2005, Anwar 2012]; 5-6 [Charoenwongpaiboon 2019a]; 5.5 (free enzyme and enzyme immobilized on core-shell chitosan beads) [Charoenwongpaiboon 2018]
pH range in Limosilactobacillus reuteri: 3.7-6.5 (50% activity at pH 3.7 an pH 6.5) [van Hijum 2003]
Temperature optimum in Limosilactobacillus reuteri: 20 °C (assay at) [Ortiz-Soto 2004]; 50 °C [van Hijum 2003, Ni 2019, Charoenwongpaiboon 2019a, Charoenwongpaiboon 2019b, Xu 2019]; 37 °C (assay at) [Ozimek 2004, Anwar 2012]; 37 °C (in presence of EDTA) [Ozimek 2005]; 55 °C (in presence of Ca2+) [Ozimek 2005]; 50 °C (free enzyme) [Charoenwongpaiboon 2018]; 60 °C (enzyme immobilized on core-shell chitosan beads) [Charoenwongpaiboon 2018]
Temperature range in Limosilactobacillus reuteri: 20-60 °C (transferase activity: 20% activity at 20°C, 90% activity at 60°C, rapid decrease in activity above 60°C, inactive at 70°C) [van Hijum 2003]; 22-55 °C (in presence of Ca2+ at 1 mM: optimal activity at 55°C, in absence of Ca2+ and EDTA: decrease in activity above 45°C, completely inactive at 55°C, overview) [Ozimek 2005]; 40-60 °C (the free enzyme shows more than 50% activity between 40 and 60°C. The enzyme is inactive at 70°C) [Charoenwongpaiboon 2018]
pH stability in Limosilactobacillus reuteri: 2-10 (the enzyme remains stable after 3 h at pH 2.0-10.0. The free and immobilized enzymes retain 80 and 100% activity after 3 h at pH 4.0-8.0, respectively) [Charoenwongpaiboon 2018]
Thermal stability in Limosilactobacillus reuteri: Ca2+ stabilizes the enzyme [Ozimek 2005]; 50 °C (the immobilized enzyme retains about 84% of activity after incubation at 50°C for 12 h, whereas the residual activity of the free enzyme is lower than 50% under the same conditions) [Charoenwongpaiboon 2018]
Stability in Limosilactobacillus reuteri: enzyme immobilized on core-shell chitosan beads retains approximately 45% of its initial catalytic activity after being reused for 12 cycles [Charoenwongpaiboon 2018]
Storage in Limosilactobacillus reuteri: -20°C, purified recombinant undiluted enzyme, 10% glycerol, completely stable for at least several months [van Hijum 2003]; 4°C, purified recombinant enzyme, undiluted stable for several days, 10times diluted stable for more than a month [van Hijum 2003]; -20°C, 10% (v/v) glycerol, almost no loss of activity [Xu 2019]
Cloning in Limosilactobacillus reuteri: expression of the full-length protein and a truncated protein with a 100 amino acid truncation at the C-terminus from amino acid 699 onwards, with a C-terminal His-tag, InuDELTA699His [Van Hijum 2002]; expression of Myc/His-tagged enzyme in Escherichia coli [van Hijum 2003]; expression of Myc/His-tagged wild-type and mutant enzymes in Escherichia coli [Ozimek 2004, Ozimek 2005]; expression of His-tagged wild-type and mutant enzymes in Escherichia coli TOP10 cells [Anwar 2012]; expressed in Escherichia coli and Bacillus subtilis [Ni 2019]; expressed in Escherichia coli BL21(DE3) cells [Charoenwongpaiboon 2019a, Charoenwongpaiboon 2019b, Charoenwongpaiboon 2018]; expressed in Escherichia coli [Xu 2019]; the N- and C-terminally truncated enzyme is expressed in Saccharomyces cerevisiae strain 2805gs [Ko 2019]
Purification in Limosilactobacillus reuteri: recombinant enzyme [Van Hijum 2002]; recombinant Myc/His-tagged enzyme from Escherichia coli [van Hijum 2003]; recombinant Myc/His-tagged wild-type and mutant enzymes from Escherichia coli [Ozimek 2004]; recombinant Myc/His-tagged wild-type and mutant enzymes from Escherichia coli by nickel affinity chromatography [Ozimek 2005]; recombinant His-tagged wild-type and mutant enzymes from Escherichia coli TOP10 cells by nickel affinity chromatography [Anwar 2012]; Toyopearl AF-Chelate-650M column chromatography [Charoenwongpaiboon 2019a]; AF-Chelate-650M column chromatography [Charoenwongpaiboon 2019b]; partially purified by Toyopearl DEAE-650M column chromatography [Charoenwongpaiboon 2018]
Names used in Limosilactobacillus reuteri: IS [Ortiz-Soto 2004]; fructosyltransferase [Ozimek 2004, Ozimek 2005]; FTF [Ozimek 2004, Ozimek 2005]; enzyme belongs to the family 68 of glucoside hydrolases [Ozimek 2004, Ozimek 2005]; InuJ [Anwar 2012]; ISase [Ni 2019]; INU [Charoenwongpaiboon 2019a, Ko 2019, Charoenwongpaiboon 2018]; sucrose: 2,1-beta-D-fructan 1-beta-D-fructosyltransferase [Xu 2019]

Protein in Leuconostoc citreum: studied in [Olivares-Illana 2003, Rodriguez-Alegria 2010, Mena-Arizmendi 2011, Pena-Cardena 2015, Xu 2019]; isolated from Pozol, a traditional lactic acid fermented beverage of Mayan origin produced from lime treated corn in the south of Mexico [Ortiz-Soto 2004]; islA (Q7X481) (Enzyme is a multidomain fructosyltrasferase containing domains from glucosyltransferase) [Del Moral 2008]; islA (Q7X481) [Ni 2019]
Natural substrates and products in Leuconostoc citreum: sucrose + [(beta-D-Fruf-(2-1))n]-alpha-D-Glup -> alpha-D-glucose + [(beta-D-Fruf-(2-1))n+1]-alpha-D-Glup [Olivares-Illana 2003]; sucrose + (2,1-beta-D-fructosyl)n -> alpha-D-glucose + (2,1-beta-D-fructosyl)n+1 [Ortiz-Soto 2004]; sucrose + [(2->1)-beta-D-fructosyl]n -> glucose + [(2->1)-beta-D-fructosyl]n+1 [Mena-Arizmendi 2011, Pena-Cardena 2015]; synthesis of 1-kestose and nystose [Pena-Cardena 2015]; sucrose + [(2->1)-beta-D-fructosyl]n -> alpha-D-glucose + [(2->1)-beta-D-fructosyl]n+1 [Ni 2019, Xu 2019]
Substrates and products in Leuconostoc citreum: sucrose + [(beta-D-Fruf-(2-1))n]-alpha-D-Glup -> alpha-D-glucose + [(beta-D-Fruf-(2-1))n+1]-alpha-D-Glup (wild-type and recombinant enzyme produce inulin from sucose) [Olivares-Illana 2003]; sucrose + (2,1-beta-D-fructosyl)n -> alpha-D-glucose + (2,1-beta-D-fructosyl)n+1 (transferase activity; product: i.e. inulin, determination of inulin product chain length, overview) [Ortiz-Soto 2004]; sucrose + H2O -> alpha-D-glucose + beta-D-fructose (hydrolytic activity) [Ortiz-Soto 2004]; sucrose + H2O -> alpha-D-glucose + beta-D-fructose [Del Moral 2008]; sucrose + (2,1-beta-D-fructosyl)n -> alpha-D-glucose + (2,1-beta-D-fructosyl)n+1 [Rodriguez-Alegria 2010]; very low activity in acceptor reactions with non-sugar acceptors, specificity analysis, overview [Mena-Arizmendi 2011]; sucrose + hydroquinone -> ? [Mena-Arizmendi 2011]; the truncated enzyme mutant IslA4 can synthesize high molecular weight inulin from sucrose, with a residual sucrose hydrolytic activity, and a product specificity similar to the multidomain wild-type enzyme. High sucrose concentrations shift the specificity of the reaction towards fructooligosaccharides (FOS) synthesis, which almost eliminates inulin synthesis and leads to a considerable reduction in sucrose hydrolysis. Reactions with low IslA4 activity and a high sucrose activity allow for high levels of FOS synthesis, where 70% sucrose is used for transfer reactions, with 65% corresponding to transfructosylation for the synthesis of FOS, quantitative product analysis, overview [Pena-Cardena 2015]; sucrose + sucrose -> alpha-D-glucose + inulin-type fructan [Ni 2019]; sucrose + sucrose -> alpha-D-glucose + inulin-type oligosaccharide + inulin [Xu 2019]
Metals and ions in Leuconostoc citreum: Ca2+ (sequence contains a putative Ca2+ binding site. Addition of Ca2+ to EDTA-treated protein restores activity) [Del Moral 2008]; Ca2+ (activates) [Pena-Cardena 2015, Ni 2019, Xu 2019]
Inhibitors (-) in Leuconostoc citreum: EDTA (50 microM of EDTA and 5 min of incubation are enough to deplete truncated versions IslA4 and IslA3 of Ca2+ ions and activity, 1000 microM and 180 min are required to achieve the same effect with IslA2. Addition of Ca2+ restores activity) [Del Moral 2008]
KM in Leuconostoc citreum: 11.4 mM for sucrose (hydrolytic activity, measurement of beta-D-fructose, pH 6.5, 30°C) [Ortiz-Soto 2004]; 35.2 mM for sucrose (overall activity, measurement of alpha-D-glucose, pH 6.5, 30°C) [Ortiz-Soto 2004]; 99.2 mM for sucrose (transferase activity, measurement of alpha-D-glucose minus D-fructose, pH 6.5, 30°C) [Ortiz-Soto 2004]; 24 mM for sucrose (truncated version IslA2, pH 6.5, 30°C) [Del Moral 2008]; 38 mM for sucrose (wild-type, pH 6.5, 30°C) [Del Moral 2008]; 142 mM for sucrose (truncated version IslA4, pH 6.5, 30°C) [Del Moral 2008]; 82.6 mM for sucrose (wild type enzyme, at 30°C and pH 6.0) [Rodriguez-Alegria 2010]; 125 mM for sucrose (mutant enzyme S425A, at 30°C and pH 6.0) [Rodriguez-Alegria 2010]; 126 mM for sucrose (mutant enzyme R618K, at 30°C and pH 6.0) [Rodriguez-Alegria 2010]; 308 mM for sucrose (mutant enzyme L499F, at 30°C and pH 6.0) [Rodriguez-Alegria 2010]
kcat in Leuconostoc citreum: 25.5 s-1 for sucrose (hydrolytic activity, measurement of beta-D-fructose, pH 6.5, 30°C) [Ortiz-Soto 2004]; 63.5 s-1 for sucrose (transferase activity, measurement of alpha-D-glucose minus beta-D-fructose, pH 6.5, 30°C) [Ortiz-Soto 2004]; 76.7 s-1 for sucrose (overall activity, measurement of alpha-D-glucose, pH 6.5, 30°C) [Ortiz-Soto 2004]; 25 s-1 for sucrose (wild-type, pH 6.5, 30°C) [Del Moral 2008]; 28.2 s-1 for sucrose (truncated version IslA2, pH 6.5, 30°C) [Del Moral 2008]; 105 s-1 for sucrose (truncated version IslA4, pH 6.5, 30°C) [Del Moral 2008]; 2.3 s-1 for sucrose (mutant enzyme S425A, at 30°C and pH 6.0) [Rodriguez-Alegria 2010]; 27 s-1 for sucrose (mutant enzyme R618K, at 30°C and pH 6.0) [Rodriguez-Alegria 2010]; 71 s-1 for sucrose (wild type enzyme, at 30°C and pH 6.0) [Rodriguez-Alegria 2010]
kcat/KM in Leuconostoc citreum: 0.019 mM-1 s-1 for sucrose (mutant enzyme S425A, at 30°C and pH 6.0) [Rodriguez-Alegria 2010]; 0.217 mM-1 s-1 for sucrose (mutant enzyme R618K, at 30°C and pH 6.0) [Rodriguez-Alegria 2010]; 0.861 mM-1 s-1 for sucrose (wild type enzyme, at 30°C and pH 6.0) [Rodriguez-Alegria 2010]
Function in Leuconostoc citreum: inulosucrase IslA is a multidomain fructosyltransferase [Pena-Cardena 2015]
Variants in Leuconostoc citreum: when the C-terminal domain is deleted the resulting enzyme is more active and more hydrolytic than the wild-type enzyme but is more sensitive to inactivation at 40°C [Olivares-Illana 2003]; truncated version IslA2 of 102000 Da lacks C-terminal region, kinetic parameters and stability are similar to wild-type. Truncated version IslA3 of 80000 Da lacks both transition region and C-terminal region, protein is not attached to the cell surface such as wild-type. truncated version IslA4 of 64000 Da lacks part of the N-terminal region and both transition region and C-terminal region and show decrease in stability but increase in kcat value [Del Moral 2008]; L499F (the mutation reduces the affinity for sucrose 3fold) [Rodriguez-Alegria 2010]; IslA4 is a truncated form of inulosucrase that contains only the catalytic domain, this truncated form is more hydrolytic than the wild type enzyme and produces both high-molecular-weight inulin and fructooligosaccharides [Rodriguez-Alegria 2010]; R618K (mutant shows decreased activity compared to the wild type enzyme) [Rodriguez-Alegria 2010]; R696K (the mutant only produces inulin) [Rodriguez-Alegria 2010]; S425A (the mutant displays complex kinetic behavior in which the transfructosylation rate is described by first-order kinetics, while sucrose hydrolysis follows Michaelis-Menten behavior, the hydrolytic activity of S425A is reduced to about 52% of the converted sucrose) [Rodriguez-Alegria 2010]; S425A (the mutant no longer produces high-molecular-weight inulin) [Rodriguez-Alegria 2010]; construction of the truncated enzyme mutant IslA4 that can synthesize high molecular weight inulin from sucrose, with a residual sucrose hydrolytic activity, and a product specificity similar to the multidomain wild-type enzyme. High sucrose concentrations shift the specificity of the reaction towards fructooligosaccharides (FOS) synthesis, which almost eliminates inulin synthesis and leads to a considerable reduction in sucrose hydrolysis. Reactions with low IslA4 activity and a high sucrose activity allow for high levels of FOS synthesis, where 70% sucrose is used for transfer reactions, with 65% corresponding to transfructosylation for the synthesis of FOS, quantitative product analysis, overview [Pena-Cardena 2015]
Subunits in Leuconostoc citreum: x * 165000, SDS-PAGE [Ortiz-Soto 2004]; the C-terminal region of IslA is involved in anchoring the enzyme to the cell wall. In addition, besides conferring stability, the C-terminal domain modifies the accessibility to the active site, affecting its catalytic properties [Del Moral 2008]; x * 170000, calculated from amino acid sequence [Ni 2019]; x * 55000, SDS-PAGE [Xu 2019]
Molecular weight in Leuconostoc citreum: 165000 Da (x * 165000, SDS-PAGE) [Ortiz-Soto 2004]
pH optimum in Leuconostoc citreum: 6.5 (assay at) [Ortiz-Soto 2004]; 6.5 (both wild-type and truncated versions IslA2, IslA3, IslA4) [Del Moral 2008]; 6 (assay at) [Mena-Arizmendi 2011, Pena-Cardena 2015]; 6.5 [Xu 2019]
pH range in Leuconostoc citreum: 6.5 [Ni 2019]
Temperature optimum in Leuconostoc citreum: 30 °C (assay at) [Ortiz-Soto 2004, Mena-Arizmendi 2011, Pena-Cardena 2015]; 30 °C (truncated versions IslA3, IslA4) [Del Moral 2008]; 35 °C (both wild-type and truncated version IslA2) [Del Moral 2008]; 45 °C [Ni 2019]; 20 °C [Xu 2019]
Thermal stability in Leuconostoc citreum: 40 °C (half-life of wild-type enzyme: 70 min, half-life of the two C-terminally truncated mutant enzymes is 20 min and 12 min) [Olivares-Illana 2003]; 35 °C (wild-type, half-life 420 min, truncated versions IslA2, half-life 407 min, IslA3, 346 min, IslA4, 128 min) [Del Moral 2008]; 35 °C (the wild type enzyme shows a half-life of 2.2 h at 35°C) [Rodriguez-Alegria 2010]; 35-50 °C (the enzyme shows 50% activity after 420 min at 35°C and is inactive after 30 min at 50°C) [Ni 2019]
Cloning in Leuconostoc citreum: expression of the full-length enzyme and two C-terminally truncated enzyme forms in Escherichia coli. Natural chimeric enzyme with three domains: the first and third with high identity with alternansucrase, the second domain, which is the catalytic one has similarity with levansucrase and inulosucrase [Olivares-Illana 2003]; the truncated mutant IslA4 is expressed in Escherichia coli BL21(DE3) cells [Rodriguez-Alegria 2010]; recombinant expression of His-tagged full-length wild-type enzyme and truncated mutant enzyme in Escherichia coli strain BL21 [Pena-Cardena 2015]; expressed in Escherichia coli [Ni 2019]
Purification in Leuconostoc citreum: recombinant His-tagged full-length wild-type enzyme and truncated mutant enzyme from Escherichia coli strain BL21 by nickel affinity chromatography and ultrafiltration [Pena-Cardena 2015]
Application in Leuconostoc citreum: biotechnology (enzyme is used for inulin synthesis) [Ortiz-Soto 2004]
Names used in Leuconostoc citreum: IS [Ortiz-Soto 2004]; IslA [Del Moral 2008, Mena-Arizmendi 2011, Pena-Cardena 2015]; fructosyltransferase [Rodriguez-Alegria 2010]; FTF [Rodriguez-Alegria 2010]; ISase [Ni 2019]; sucrose: 2,1-beta-D-fructan 1-beta-D-fructosyltransferase [Xu 2019]

References:
[Van Hijum 2002] Van Hijum, S.A.F.T.M.; van Geel-Schutten, G.H.; Rahaoui, H.; van der Maarel, M.J.E.C.; Dijkhuizen, L. Characterization of a novel fructosyltransferase from Lactobacillus reuteri that synthesizes high molecular weight inulin and inulin oligosaccharides (2002), Appl. Environ. Microbiol., 68, 4390-4398.
[Olivares-Illana 2003] Olivares-Illana, V.; Lopez-Munguia, A.; Olvera, C. Molecular characterization of inulosucrase from Leuconostoc citreum: a fructosyltransferase within a glucosyltransferase (2003), J. Bacteriol., 185, 3606-3612.
[Ortiz-Soto 2004] Ortiz-Soto, M.E.; Olivares-Illana, V.; Lopez-Munguia, A. Biochemical properties of inulosucrase from Leuconostoc citreum CW28 used for inulin synthesis (2004), Biocatal. Biotransform., 22, 275-281.
[van Hijum 2003] van Hijum, S.A.; van der Maarel, M.J.; Dijkhuizen, L. Kinetic properties of an inulosucrase from Lactobacillus reuteri 121 (2003), FEBS Lett., 534, 207-210.
[Ozimek 2004] Ozimek, L.K.; van Hijum, S.A.; van Koningsveld, G.A.; van Der Maarel, M.J.; van Geel-Schutten, G.H.; Dijkhuizen, L. Site-directed mutagenesis study of the three catalytic residues of the fructosyltransferases of Lactobacillus reuteri 121 (2004), FEBS Lett., 560, 131-133.
[Ozimek 2005] Ozimek, L.K.; Euverink, G.J.; van der Maarel, M.J.; Dijkhuizen, L. Mutational analysis of the role of calcium ions in the Lactobacillus reuteri strain 121 fructosyltransferase (levansucrase and inulosucrase) enzymes (2005), FEBS Lett., 579, 1124-1128.
[Ozimek 2006a] Ozimek, L.K.; Kralj, S.; Kaper, T.; van der Maarel, M.J.; Dijkhuizen, L. Single amino acid residue changes in subsite -1 of inulosucrase from Lactobacillus reuteri 121 strongly influence the size of products synthesized (2006), FEBS J., 273, 4104-4113.
[Ozimek 2006b] Ozimek, L.K.; Kralj, S.; van der Maarel, M.J.; Dijkhuizen, L. The levansucrase and inulosucrase enzymes of Lactobacillus reuteri 121 catalyse processive and non-processive transglycosylation reactions (2006), Microbiology, 152, 1187-1196.
[Del Moral 2008] Del Moral, S.; Olvera, C.; Rodriguez, M.E.; Munguia, A.L. Functional role of the additional domains in inulosucrase (IslA) from Leuconostoc citreum CW28 (2008), BMC Biochem., 9, 6-16.
[Walter 2008] Walter, J.; Schwab, C.; Loach, D.M.; Gaenzle, M.G.; Tannock, G.W. Glucosyltransferase A (GtfA) and inulosucrase (Inu) of Lactobacillus reuteri TMW1.106 contribute to cell aggregation, in vitro biofilm formation, and colonization of the mouse gastrointestinal tract (2008), Microbiology, 154, 72-80.
[Schwab 2007] Schwab, C.; Walter, J.; Tannock, G.W.; Vogel, R.F.; Gaenzle, M.G. Sucrose utilization and impact of sucrose on glycosyltransferase expression in Lactobacillus reuteri (2007), Syst. Appl. Microbiol., 30, 433-443.
[Rodriguez-Alegria 2010] Rodriguez-Alegria, M.; Enciso-Rodriguez, A.; Ortiz-Soto, M.; Cassani, J.; Olvera, C.; Munguia, A. Fructooligosaccharide production by a truncated Leuconostoc citreum inulosucrase mutant (2010), Biocatal. Biotransform., 28, 51-59.
[Anwar 2012] Anwar, M.A.; Leemhuis, H.; Pijning, T.; Kralj, S.; Dijkstra, B.W.; Dijkhuizen, L. The role of conserved inulosucrase residues in the reaction and product specificity of Lactobacillus reuteri inulosucrase (2012), FEBS J., 279, 3612-3621.
[Mena-Arizmendi 2011] Mena-Arizmendi, A.; Alderete, J.; Aguila, S.; Marty, A.; Miranda-Molina, A.; Lopez-Munguia, A.; Castillo, E. Enzymatic fructosylation of aromatic and aliphatic alcohols by Bacillus subtilis levansucrase: reactivity of acceptors (2011), J. Mol. Catal. B, 70, 41-48.
[Pena-Cardena 2015] Pena-Cardena, A.; Rodriguez-Alegria, M.E.; Olvera, C.; Munguia, A.L. Synthesis of fructooligosaccharides by IslA4, a truncated inulosucrase from Leuconostoc citreum (2015), BMC Biotechnol., 15, 2-2.
[Ni 2019] Ni, D.; Xu, W.; Zhu, Y.; Zhang, W.; Zhang, T.; Guang, C.; Mu, W. Inulin and its enzymatic production by inulosucrase Characteristics, structural features, molecular modifications and applications (2019), Biotechnol. Adv., 37, 306-318 .
[Charoenwongpaiboon 2019a] Charoenwongpaiboon, T.; Sitthiyotha, T.; Na Ayutthaya, P.P.; Wangpaiboon, K.; Chunsrivirot, S.; Hengsakul Prousoontorn, M.; Pichyangkura, R. Modulation of fructooligosaccharide chain length and insight into the product binding motif of Lactobacillus reuteri 121 inulosucrase (2019), Carbohydr. Polym., 209, 111-121 .
[Charoenwongpaiboon 2019b] Charoenwongpaiboon, T.; Wangpaiboon, K.; Panpetch, P.; Field, R.A.; Barclay, J.E.; Pichyangkura, R.; Kuttiyawong, K. Temperature-dependent inulin nanoparticles synthesized by Lactobacillus reuteri 121 inulosucrase and complex formation with flavonoids (2019), Carbohydr. Polym., 223, 115044 .
[Xu 2019] Xu, W.; Ni, D.; Zhang, W.; Guang, C.; Zhang, T.; Mu, W. Recent advances in levansucrase and inulosucrase evolution, characteristics, and application (2019), Crit. Rev. Food Sci. Nutr., 59, 3630-3647 .
[Ko 2019] Ko, H.; Bae, J.H.; Sung, B.H.; Kim, M.J.; Park, H.J.; Sohn, J.H. Microbial production of medium chain fructooligosaccharides by recombinant yeast secreting bacterial inulosucrase (2019), Enzyme Microb. Technol., 130, 109364 .
[Charoenwongpaiboon 2018] Charoenwongpaiboon, T.; Wangpaiboon, K.; Pichyangkura, R.; Prousoontorn, M. Highly porous core-shell chitosan beads with superb immobilization efficiency for Lactobacillus reuteri 121 inulosucrase and production of inulin-type fructooligosaccharides (2018), RSC Adv., 8, 17008-17016 .